# ybeL

Organism: Escherichia coli K-12 MG1655
Source: RegulonDB 14.5
Location: 675018-675500, forward strand
Promoter sequences: the transcription start is the capital letter

Genes in order:
1. ybeL (b0643): DUF1451 domain-containing protein YbeL

Transcription units:
- ybeL, from promoter ybeLp, start -25 from ybeL, sequence ttacagagtttgtgggcgtattagcaaagcaaggaacaaagaacgtctattattatagtcAgttaacgacccgggagatga; activated by ppGpp. Weak evidence.
